Pathway figure: Analysis of long non-coding RNAs and mRNAs in harvested kiwifruit in response to the yeast antagonist, Wickerhamomyces anomalus
Paper: Analysis of long non-coding RNAs and mRNAs in harvested kiwifruit in response to the yeast antagonist, Wickerhamomyces anomalus. Qianhua Zhao, et al. Comput Struct Biotechnol J. 2021;19:5589-5599. PMC8601023, F6

Caption: Transcription factors induced by W. anomalus stimulated signal transduction in kiwifruit target genes. In the rectangular box are the lncRNAs involved in the pathway and the predicted target genes.
